Relations of Homo sapiens MICU3 in Comparative Toxicogenomics Database, through Pathway Commons
This database curates links between chemicals and genes. Its gene-to-gene pairs are inferred by rule, often only because both genes are linked to the same chemical, so the cited papers may not show a direct effect.

MICU3 has its expression controlled by INS [PMID 28628672]; NOG [PMID 27188386].
MICU3 has its state changed by ABCC1 [PMID 12018890, 23052202, 26598702]; AQP7 [PMID 11972053, 32406909]; AQP9 [PMID 11972053, 15336539, 16968895, 19100828, 19341753, 23563754 and 3 more]; AS3MT [PMID 28537708, 32406909]; CSF3 [PMID 22940758, 26598702]; CTSL [PMID 23968587, 32406909]; GSTO1 [PMID 16930657, 32406909]; PNP [PMID 12928150, 19248796, 32406909]; SLC2A1 [PMID 17064664, 26598702]; SLCO1B1 [PMID 16479312, 32406909].
MICU3 is affected by (-)-epigallocatechin 3-gallate [PMID 22079256]; 2,3,7,8-tetrachlorodibenzodioxine [PMID 20106945, 21632981, 22298810, 24680724, 32109520, 33387578]; 2-palmitoylglycerol [PMID 37199045]; 3-isobutyl-1-methyl-7H-xanthine [PMID 28628672]; Arsenic Trioxide [PMID 26598702]; CGP 52608 [PMID 28238834]; N(alpha)-methyl-L-tryptophan [PMID 31054353]; aflatoxin B1 [PMID 27153756]; arsenite(3-) [PMID 32406909]; benzo[a]pyrene [PMID 21632981, 27901495]; bisphenol A [PMID 28628672, 31601247]; cadmium atom [PMID 35301059]; cisplatin [PMID 27392435]; cyclosporin A [PMID 25562108]; dexamethasone [PMID 28628672]; dorsomorphin [PMID 27188386]; doxorubicin [PMID 29803840]; fonofos [PMID 22847954]; indometacin [PMID 28628672]; leflunomide [PMID 28988120]; nickel atom [PMID 24768652, 25583101]; parathion [PMID 22847954]; perfluorooctane-1-sulfonic acid [PMID 27153767]; potassium chromate [PMID 22079256]; sunitinib [PMID 31533062].
MICU3 is affected by terbufos [PMID 22847954]; trichostatin A [PMID 24935251, 26272509, 27188386]; urethane [PMID 28818685]; valproic acid [PMID 24935251, 29154799].
MICU3 is in a complex with G3BP1; RORA.